CD80
Organism: Homo sapiens
Protein name: T-lymphocyte activation antigen CD80

Ligands in cell-cell communication lists:
CD274 (Programmed cell death 1 ligand 1): listed by Baccin 2019 (via LIANA), CellPhoneDB v5, CellTalkDB, ConnectomeDB2025, ICELLNET (via LIANA), ICELLNET v2, LIANA consensus, LRdb, NicheNet v1, NicheNet v2, connectomeDB2020; ligand-receptor; Checkpoint: B7; plasma membrane ligand; PMID 17629517, 18585785, 26927206, 20587542, 37036990
CD28 (T-cell-specific surface glycoprotein CD28): listed by CellPhoneDB (via LIANA), ConnectomeDB2025, LIANA consensus, NicheNet v1, NicheNet v2, OmniPath ligrecextra, connectomeDB2020; most lists have ligand and receptor the other way round; plasma membrane ligand; PMID 17953528, 2164219, 21982860, 7964482, 1847722, 7545666, 21487479, 15610849
CTLA4 (Cytotoxic T-lymphocyte protein 4): listed by CellPhoneDB (via LIANA), ConnectomeDB2025, OmniPath ligrecextra; most lists have ligand and receptor the other way round; PMID 17953528, 21982860, 20587542, 7545666, 11279502, 21422170, 11279501, 15610849, 17145710
ZPBP2 (Zona pellucida-binding protein 2): listed by Cellinker (via LIANA), NicheNet v2
CD86 (T-lymphocyte activation antigen CD86): listed by NicheNet v1; predicted